Reaction: S-Adenosyl-L-methionine + tRNA <-> S-Adenosyl-L-homocysteine + tRNA containing N1-methyladenine (SABIO-RK)

Thermus thermophilus: tRNA (adenine58-N1)-methyltransferase (EC 2.1.1.220), trmI (Q8GBB2). Source: Crystal structure of Thermus thermophilus tRNA m1A58 methyltransferase and biophysical characterization of its interaction with tRNA (PMID 18262540).
  - tRNA + S-Adenosyl-L-methionine => tRNA containing N1-methyladenine + S-Adenosyl-L-homocysteine; rate law Michaelis-Menten; recombinant; pH 8, 60 °C; concentration(unknown compound) 2.5e-08 M, concentration(S-Adenosyl-L-methionine) 5e-07 to 8e-06 M, Km(S-Adenosyl-L-methionine) 2.1e-06 M, concentration(tRNA) 2e-05 M, kcat 0.037 s^-1
  - S-Adenosyl-L-methionine + tRNA => S-Adenosyl-L-homocysteine + tRNA containing N1-methyladenine
  - tRNA + S-Adenosyl-L-methionine => tRNA containing N1-methyladenine + S-Adenosyl-L-homocysteine
  - tRNA + S-Adenosyl-L-methionine => tRNA containing N1-methyladenine + S-Adenosyl-L-homocysteine; rate law Michaelis-Menten; recombinant; pH 8, 60 °C; concentration(unknown compound) 2.5e-08 M, Km(tRNA) 2.7e-06 M, concentration(S-Adenosyl-L-methionine) 2e-05 M, concentration(tRNA) 5e-07 to 8e-06 M, kcat 0.036 s^-1
  - tRNA + S-Adenosyl-L-methionine => S-Adenosyl-L-homocysteine + tRNA containing N1-methyladenine